Curated chemical-gene interactions, Comparative Toxicogenomics Database
Organism: organism not stated

The compound affects the folding of protein:
- APP (PMID 39857387)

The compound binds to protein:
- CRP (PMID 33861438)

Effects on cell and tissue processes:
- the compound affects amyloid fibril formation (PMID 39857387)

Compound: bisdemethoxycurcumin (MeSH C034786)
